DNM2: pathway-derived functional interactions
Reactome functional interaction network. Organism: Homo sapiens.

DNM2 acts on [activation, same complex, same reaction, shared input] KDR, VEGFA.
DNM2 acts on [activation] CDH1, CTNNA1, CTNNB1, CTNND1, F2R.
DNM2 acts on [catalysis, same complex, shared input] AP1B1, AP1G1, AP1M1, AP1M2, AP1S1, AP1S2, AP1S3, CD74, CLTA, CLTC, HLA-DPA1, HLA-DPB1, HLA-DQA1, HLA-DQA2, HLA-DQB1, HLA-DQB2, HLA-DRA, HLA-DRB1, HLA-DRB3, HLA-DRB4, HLA-DRB5, WASL.
DNM2 inhibits (-) [inhibition, same complex, shared input] CBL.
DNM2 is acted on by [activation] NME1.
DNM2 is acted on by [catalysis, same complex, shared input] CAV1, NOS3, NOSTRIN.
DNM2 is acted on by [expression control] EBF1, FOS, IRF3, NFYA, NFYB, PBX3, SP1.
DNM2 is functionally linked, without direction, to [same complex, same reaction, shared input] RAB5A.
DNM2 is functionally linked, without direction, to [same complex, shared input] AAK1, ACTR2, ACTR3, ADRB2, AGFG1, AMPH, AP2A1, AP2A2, AP2B1, AP2M1, AP2S1, APOB, ARC, AREG, ARF1, ARPC1A, ARPC2, ARPC3, ARPC4, ARPC5, ARRB1, ARRB2, AVP, AVPR2, BIN1, BTC, CD3D, CD3G, CD4, CFTR, CHRM2, CLTB, CLTCL1, CTTN, DAB2, DNAJC6, DVL2, EGF, EGFR, EPGN, EPN1, EPN2, EPS15, EPS15L1, EREG, FNBP1, FNBP1L, FZD4, GAK, GAPVD1, GRB2, HBEGF, HGS, HIP1, HIP1R, HSPA8, IGF2R, IL7R, ITSN1, KIAA0319, LDLR, LDLRAP1, LRP2, M6PR, MYOF, NECAP1, OCRL, PACSIN2, PDGFB, PDGFRB, PICALM, REPS1, REPS2, RPS27A, SCARB2, SDC4, SGIP1, SH3GL2, SH3GL3, SH3KBP1, SLC18A3, SLC2A8, SNX9, STAM, STAM2, STON2, SYNJ1, SYNJ2, SYT1, SYT2, SYT9, TF, TFRC, TGFA, TGOLN2, TRIP10, UBA52, UBB, UBC, VAMP2, VAMP3, VAMP4, VAMP7, VAMP8, WNT5A.
DNM2 is functionally linked, without direction, to [same complex] DOCK4.